Text mining of the figure suggests these Homo sapiens genes: CDH1, FOSL1, MIR34A, MIR34C

Caption: A schematic representation illustrates the role of miRNAs in the regulation of FOSL1. Different miRNAs act to modulate (inhibit) the expression levels of FOSL1, thus exerting an influence on various aspects of cancer behavior. Through the downregulation of FOSL1, these miRNAs influence the Wnt signaling pathway, apoptosis, cell proliferation, cell cycle, invasion, and migration, ultimately resulting in the reduction in tumor growth across a range of types
Paper: FOSL1’s Oncogene Roles in Glioma/Glioma Stem Cells and Tumorigenesis: A Comprehensive Review. Azam Khedri, et al. Int J Mol Sci. 2024 May;25(10). PMC11121637, F1
Pathway figure: Schematic representation illustrates the role of miRNAs in the regulation of FOSL1
